Organism: Arabidopsis thaliana
Assembly: Heterotetramer

Components:
jasmonates (CHEBI:24937), 1 copy
zinc(2+) (CHEBI:29105), 3 copies
COI1 (Coronatine-insensitive protein 1, UniProt O04197), 1 copy
RBX1A (RING-box protein 1a, UniProt Q940X7), 1 copy
ASK13 (SKP1-like protein 13, UniProt Q9M1X5), 1 copy
CUL2 (Cullin-2, UniProt Q9SRZ0), 1 copy

EC: 2.3.2.27
Evidence: biological system reconstruction evidence based on inference from background scientific knowledge used in manual assertion (ECO:0005547)
References: PMID 21554755, PMID 20927106

Complex: SCF(COI1) ubiquitin ligase complex, variant CUL2-RBX1A-ASK13
Complex Portal accession: CPX-1483
Also called: Cullin-RING ubiquitin Ligase 1 complex; Cullin-Really Interesting New Gene E3 Ligase 1; Cullin-RING E3 ubiquitin ligase 1; SCF-COI1 ubiquitin-ligase complex; CRL1 complex; Cullin-RING Ligase 1 complex

SCF(COI1) is a member of the SCF (Skp1-Cullin-F-box) E3 ubiquitin ligase family, which catalyse the last step of ubiquitination cascade, promoting transfer of ubiquitin from an E2 enzyme to form a covalent bond with a substrate lysine. It perceives jasmonate signal and degrades Jasmonate ZIM Domain (JAZ) proteins, which repress the transcription factor MYC2 (Q39204) that binds to cis-acting elements of jasmonate response genes.

Properties: CUL2 is rigid and elongated and functions as a scaffold in the complex. ASK13 binds to the N-terminal Cullin repeat region 1 of CUL2 (CR1) and acts as an adapter recruiting the F-box protein COI1 which binds jasmonate and the substrate JAZ proteins. RBX1A binds to the C-terminal cullin-homology domain of CUL2 (CH) and recruits the E2 enzyme. N-terminal tri-helical F-box motif of COI1 binds to ASK13 via its C-terminal horseshoe-shaped solenoid domain formed by 18 tandem leucine-rich repeats (LRR). The top surface of the COI1 LRR domain has three long intra-repeat loops (loop-2, loop-12 and loop-14) that are involved in hormone and polypeptide substrate binding. The short Glu200-Val220 sequence of JAZ family protein TIFY10A (Q9LMA8) functions as the JAZ1 degron. Inositol pentakisphosphate functions as a cofactor of COI1 and potentiates jasmonate perception by the complex.

Gene Ontology: jasmonic acid mediated signaling pathway (GO:0009867); response to jasmonic acid (GO:0009753); SCF ubiquitin ligase complex (GO:0019005)